Compound: Oleoyl-[acyl-carrier protein]
KEGG compound C01203
Also called: Octadecenoyl-[acyl-carrier protein]; Octadecenoyl-[acp]; (9Z)-Octadecenoyl-[acp]

Properties:
Formula: C18H33OSR

Reactions:
Oleoyl-[acyl-carrier protein] + H2O <=> Acyl-carrier protein + (9Z)-Octadecenoic acid (R02814, EC 3.1.2.14)
Octadecanoyl-[acyl-carrier protein] + 2 Reduced ferredoxin + Oxygen + 2 H+ <=> Oleoyl-[acyl-carrier protein] + 2 Oxidized ferredoxin + 2 H2O (R03370, EC 1.14.19.2)

Pathways:
Fatty acid biosynthesis (map00061)
Biosynthesis of unsaturated fatty acids (map01040)
Fatty acid metabolism (map01212)

Classification:
Lipids > FA  Fatty acyls > FA07 Fatty esters > FA0706 Fatty acyl ACPs

Comment:
Generic compound in reaction hierarchy

Cross-references:
PubChem: 4427
